Retinol metabolism in Natronomonas pharaonis
Subsystem of OptFlux repository model iOG654, a genome-scale metabolic model of Natronomonas pharaonis. It holds 1 reaction.
The model file names no subsystems; reactions are grouped by the subsystem or pathway that their identifiers have in BiGG, VMH, KEGG or MetaCyc, so a group may be only a fragment of its pathway.

- beta-Carotene + Oxygen → 2 Retinal in the intracellular. beta-Carotene:oxygen 15,15'-oxidoreductase (bond-cleaving), no gene assigned.